Complex: sn-glycerol-3-phosphate ABC transporter complex
Organism: Escherichia coli K-12
Complex Portal accession: CPX-2150
Also called: UgpA-UgpE-UgpC-UgpB complex; glycerol-3-phosphate-transporting ATPase complex; UgpABCE complex; UgpAEC-UgpB complex
Assembly: Heteropentamer

High affinity glycerol-3-phosphate (G3P) and glycerol-3-phosphocholine (GPC) transporter. Member of the ATP-binding cassette (ABC) superfamily of transporters, prokaryote-type (PK-type) subfamily. sn-glycerol-3-phosphate, a degradation product of phospholipids, is utilized as a source of carbon and phosphate under starvation conditions.

Properties: ATP-binding cassette (ABC) transporters are integral membrane proteins that actively transport molecules across the lipid membrane against a concentration gradient, using the energy derived from the hydrolysis of ATP. ABC transporters are composed of two transmembrane domains (TMDs) which are the integral membrane proteins and two nucleotide binding domain (NBDs) proteins associated with the TMDs on one side of the membrane. The TMDs form the transport channel and consist of several membrane-spanning alpha-helices. The NBDs bind and hydrolyse ATP. ATP binding induces conformational changes in the NBDs, forcing them into closer contact and forming the characteristic nucleotide sandwich dimer. This then causes a conformational change in the TMDs which results in the opening of the transport channel. The PK-type ABC transporters are importers that require additional periplasmic binding proteins to recruit substrates from the extracellular space and deliver them to the core transporter. Typically each component in PK-type ABC transporters is a separate protein, arising from an individual gene in an operon coding for the complete transporter.

Gene Ontology: membrane (GO:0016020); glycerol-3-phosphate transmembrane transport (GO:0015794); ATP binding (GO:0005524); ATPase-coupled transmembrane transporter activity (GO:0042626); ATPase-coupled glycerol-3-phosphate transmembrane transporter activity (GO:0015430); sn-glycerol 3-phosphate binding (GO:1902516); glycerol-3-phosphate-transporting ATPase complex (GO:1902517)

Components:
1. ugpB (sn-glycerol-3-phosphate-binding periplasmic protein UgpB, UniProt P0AG80), 1 copy
2. ugpA (sn-glycerol-3-phosphate transport system permease protein UgpA, UniProt P10905), 1 copy
3. ugpE (sn-glycerol-3-phosphate transport system permease protein UgpE, UniProt P10906), 1 copy
4. ugpC (sn-glycerol-3-phosphate import ATP-binding protein UgpC, UniProt P10907), 2 copies

Ligands: sn-glycerol-3-phosphate (CHEBI:15978)
EC: 7.6.2.10
Rhea reactions: RHEA:21668
Evidence: physical interaction evidence used in manual assertion (ECO:0000353); intact:EBI-8875467
References: PMID 23013274